SB 3CT compound
Homo sapiens, Comparative Toxicogenomics Database, MeSH C429533

Interactions in context:
- SB 3CT compound inhibits the reaction [Tobacco Smoke Pollution results in decreased expression of CDH1 protein] (PMID 31606474)
- SB 3CT compound inhibits the reaction [Tobacco Smoke Pollution results in increased expression of CDH2 protein] (PMID 31606474)
- SB 3CT compound inhibits the reaction [Tobacco Smoke Pollution results in increased expression of CTNNB1 protein] (PMID 31606474)
- SB 3CT compound inhibits the reaction [Tobacco Smoke Pollution results in increased expression of EGFR protein modified form] (PMID 31606474)
- SB 3CT compound inhibits the reaction [Tobacco Smoke Pollution results in increased expression of GSK3B protein modified form] (PMID 31606474)
- SB 3CT compound inhibits the reaction [mono-(2-ethylhexyl)phthalate results in increased activity of MMP2 protein] (PMID 22321834)
- [SB 3CT compound results in decreased activity of MMP2 protein] inhibits the reaction [mono-(2-ethylhexyl)phthalate results in increased secretion of MMP2 protein] (PMID 22321834)
- [SB 3CT compound results in decreased activity of MMP2 protein] which results in decreased susceptibility to mono-(2-ethylhexyl)phthalate (PMID 22321834)
- SB 3CT compound inhibits the reaction [Tobacco Smoke Pollution results in increased expression of VIM protein] (PMID 31606474)

Effects on cell and tissue processes:
- SB 3CT compound inhibits the reaction [Tobacco Smoke Pollution results in increased activation of protein kinase B activity], in A549 Cells (PMID 31606474)
- SB 3CT compound inhibits the reaction [Tobacco Smoke Pollution results in increased activation of protein kinase B activity], in Bronchioles, Epithelial Cells (PMID 31606474)
- SB 3CT compound results in increased negative regulation of metalloendopeptidase activity, in A549 Cells (PMID 31606474)
- SB 3CT compound results in increased negative regulation of metalloendopeptidase activity, in Bronchioles, Epithelial Cells (PMID 31606474)
- SB 3CT compound inhibits the reaction [Tobacco Smoke Pollution results in increased positive regulation of cell migration], in Bronchioles, Epithelial Cells (PMID 31606474)
- SB 3CT compound inhibits the reaction [Tobacco Smoke Pollution results in increased positive regulation of cell migration], in A549 Cells (PMID 31606474)
- [SB 3CT compound results in decreased activity of MMP2 protein] inhibits the reaction [mono-(2-ethylhexyl)phthalate affects positive regulation of cell migration], in Embryonic Structures, Testis, Cell Line, Tumor (PMID 22321834)
- SB 3CT compound inhibits the reaction [Tobacco Smoke Pollution results in increased positive regulation of epithelial to mesenchymal transition], in A549 Cells (PMID 31606474)
- SB 3CT compound inhibits the reaction [Tobacco Smoke Pollution results in increased positive regulation of epithelial to mesenchymal transition], in Bronchioles, Epithelial Cells (PMID 31606474)
- SB 3CT compound inhibits the reaction [Tobacco Smoke Pollution results in increased positive regulation of ERK1 and ERK2 cascade], in Bronchioles, Epithelial Cells (PMID 31606474)
